Data on one enzyme class from the literature (BRENDA)
Reaction: D-Lyxose = D-xylulose
Substrates and products in Providencia stuartii: D-fructose -> D-mannose [Park 2010a]; D-Lyxose -> D-Xylulose [Park 2010a]; D-allose <=> D-psicose [Kwon 2010]; D-fructose <=> D-mannose [Kwon 2010]; D-Lyxose <=> D-Xylulose (highest specific activity) [Kwon 2010]; D-Mannose <=> D-Fructose [Kwon 2010]; D-ribose <=> D-ribulose [Kwon 2010]; D-talose <=> D-tagatose [Kwon 2010]; D-xylulose <=> D-lyxose [Kwon 2010]; L-allose <=> L-psicose [Kwon 2010]; L-lyxose <=> L-xylulose [Kwon 2010]; L-Mannose <=> L-Fructose [Kwon 2010]; L-ribose <=> L-ribulose [Kwon 2010]; L-talose <=> L-tagatose [Kwon 2010]; the enzyme does not isomerizes D-mannose 6-phosphate, D-glucose 6-phosphate, and D-ribose 6-phosphate [Kwon 2010]
Metals and ions in Providencia stuartii: Mn2+ (optimum activity in the presence of 1 mM Mn2+) [Park 2010a]; Mg2+ (about 150% activity at 1 mM Mg2+) [Kwon 2010]; Mn2+ (maximal activity (about 250%) in the presence of 1 mM Mn2+) [Kwon 2010]
Inhibitors (-) in Providencia stuartii: Ba2+ (about 80% residual activity at 1 mM) [Kwon 2010]; Co2+ (about 15% residual activity at 1 mM) [Kwon 2010]; Cu2+ (about 55% residual activity at 1 mM) [Kwon 2010]; EDTA (12% residual activity at 1 mM) [Kwon 2010]; Fe2+ (about 60% residual activity at 1 mM) [Kwon 2010]; not affected by Ca2+ [Kwon 2010]; Zn2+ (about 60% residual activity at 1 mM) [Kwon 2010]
KM in Providencia stuartii: 22 mM for D-mannose (in 50 mM HEPES buffer, at pH 7.5, 45°C) [Kwon 2010]; 38 mM for D-xylulose (in 50 mM HEPES buffer, at pH 7.5, 45°C) [Kwon 2010]; 47 mM for D-Lyxose (in 50 mM HEPES buffer, at pH 7.5, 45°C) [Kwon 2010]; 54 mM for D-fructose (in 50 mM HEPES buffer, at pH 7.5, 45°C) [Kwon 2010]
kcat in Providencia stuartii: 2010 s-1 for D-fructose (in 50 mM HEPES buffer, at pH 7.5, 45°C) [Kwon 2010]; 2640 s-1 for D-mannose (in 50 mM HEPES buffer, at pH 7.5, 45°C) [Kwon 2010]; 31340 s-1 for D-Lyxose (in 50 mM HEPES buffer, at pH 7.5, 45°C) [Kwon 2010]; 34960 s-1 for D-xylulose (in 50 mM HEPES buffer, at pH 7.5, 45°C) [Kwon 2010]
kcat/KM in Providencia stuartii: 37 mM-1 s-1 for D-fructose (in 50 mM HEPES buffer, at pH 7.5, 45°C) [Kwon 2010]; 116 mM-1 s-1 for D-mannose (in 50 mM HEPES buffer, at pH 7.5, 45°C) [Kwon 2010]; 669 mM-1 s-1 for D-Lyxose (in 50 mM HEPES buffer, at pH 7.5, 45°C) [Kwon 2010]; 920 mM-1 s-1 for D-xylulose (in 50 mM HEPES buffer, at pH 7.5, 45°C) [Kwon 2010]
Specific activity in Providencia stuartii: 0.002 µmol/min/mg (using L-tagatose as substrate, at pH 7.5 and 45°C) [Kwon 2010]; 0.003 µmol/min/mg (using L-mannose as substrate, at pH 7.5 and 45°C) [Kwon 2010]; 0.005 µmol/min/mg (using D-psicose as substrate, at pH 7.5 and 45°C) [Kwon 2010]; 0.007 µmol/min/mg (using L-lyxose as substrate, at pH 7.5 and 45°C) [Kwon 2010]; 0.01 µmol/min/mg (using L-psicose as substrate, at pH 7.5 and 45°C) [Kwon 2010]; 0.011 µmol/min/mg (using L-talose as substrate, at pH 7.5 and 45°C) [Kwon 2010]; 0.013 µmol/min/mg (using D-allose as substrate, at pH 7.5 and 45°C) [Kwon 2010]; 0.014 µmol/min/mg (using D-ribose as substrate, at pH 7.5 and 45°C) [Kwon 2010]; 0.015 µmol/min/mg (using D-tagatose as substrate, at pH 7.5 and 45°C) [Kwon 2010]; 0.017 µmol/min/mg (using L-fructose as substrate, at pH 7.5 and 45°C) [Kwon 2010]; 0.022 µmol/min/mg (using L-allose as substrate, at pH 7.5 and 45°C) [Kwon 2010]; 0.045 µmol/min/mg (using D-tagatose as substrate, at pH 7.5 and 45°C) [Kwon 2010]; 0.096 µmol/min/mg (using D-ribulose as substrate, at pH 7.5 and 45°C) [Kwon 2010]; 0.18 µmol/min/mg (using L-xylulose as substrate, at pH 7.5 and 45°C) [Kwon 2010]; 0.219 µmol/min/mg (using L-ribose as substrate, at pH 7.5 and 45°C) [Kwon 2010]; 0.403 µmol/min/mg (using D-fructose as substrate, at pH 7.5 and 45°C) [Kwon 2010]; 0.523 µmol/min/mg (using D-mannose as substrate, at pH 7.5 and 45°C) [Kwon 2010]; 0.872 µmol/min/mg (using L-ribulose as substrate, at pH 7.5 and 45°C) [Kwon 2010]; 22.33 µmol/min/mg (using D-lyxose as substrate, at pH 7.5 and 45°C) [Kwon 2010]; 24.04 µmol/min/mg (using D-xylulose as substrate, at pH 7.5 and 45°C) [Kwon 2010]
Subunits in Providencia stuartii: homodimer (2 * 22000, SDS-PAGE) [Kwon 2010]; homodimer (2 * 22160, calculated from amino acid sequence) [Kwon 2010]
Molecular weight in Providencia stuartii: 22000 Da (2 * 22000, SDS-PAGE) [Kwon 2010]; 22160 Da (2 * 22160, calculated from amino acid sequence) [Kwon 2010]; 44000 Da (gel filtration) [Kwon 2010]
pH optimum in Providencia stuartii: 7.5 (enzyme immobilized on Duolite A568 beads) [Park 2010a]; 7.5 [Kwon 2010]
pH range in Providencia stuartii: 7-8.5 (at pH 7.0 and 8.5, the activities are approximately 60% of the maximum) [Kwon 2010]
Temperature optimum in Providencia stuartii: 45 °C (enzyme immobilized on Duolite A568 beads) [Park 2010a]; 45 °C [Kwon 2010]
Temperature range in Providencia stuartii: 40-50 °C (at 40°C and 50°C, the activities are approximately 60% of the maximum) [Kwon 2010]
Thermal stability in Providencia stuartii: 30-50 °C (the half-lives of the free enzyme at 35, 40, 45, and 50°C are 14 h, 8.9 h, 3.4 h, and 1.4 h, while those of the enzyme immobilized on Duolite A568 are 30 h, 15 h, 5.1 h, and 2.2 h, respectively) [Park 2010a]; 30-50 °C (the enzyme shows half-lives of 36 h, 14 h, 8.9 h, 3.4 h, and 1.4 h at 30°C, 35°C, 40°C, 45°C, and 50 °C, respectively) [Kwon 2010]
Stability in Providencia stuartii: approximately 10% of the total activity is lost during theimmobilization process on Duolite A568 beads. The [Park 2010a]; conversion yields using Duolite A568 and Chitopearl BCW2510 beads are 25 and 16%, respectively. Those using Amberlite IRA-120 S and IRA-400 ZLB beads are 7 and 9%, respectively. Immobilization on XAD7, XAD8, and Sephadex LH-60-120 results in no conversion [Park 2010a]
Cloning in Providencia stuartii: expressed in Escherichia coli ER2566 cells [Kwon 2010]
Purification in Providencia stuartii: His-Trap column chromatography, gel filtration [Kwon 2010]
Application in Providencia stuartii: food industry (the enzyme is an industrial producer of D-lyxose) [Kwon 2010]
Substrates and products in Serratia proteamaculans: D-fructose <=> D-mannose [Park 2010b]; D-Lyxose <=> D-Xylulose (highest activity) [Park 2010b]; D-Mannose <=> D-Fructose [Park 2010b]; D-talose <=> D-tagatose [Park 2010b]; D-xylulose <=> D-lyxose [Park 2010b]; L-gulose <=> L-sorbose [Park 2010b]; L-ribose <=> L-ribulose [Park 2010b]; no activity with D-mannose 6-phosphate, D-glucose 6-phosphate, and D-ribose 6-phosphate [Park 2010b]
Metals and ions in Serratia proteamaculans: Ca2+ (the addition of Ca2+ ion to EDTA-treated enzyme enhances the activity of D-lyxose isomerization) [Park 2010b]; Mn2+ (maximum activity (190%) in the presence of 1 mM Mn2+) [Park 2010b]
Inhibitors (-) in Serratia proteamaculans: Cu2+ [Park 2010b]; EDTA [Park 2010b]; Fe2+ [Park 2010b]; Ni2+ [Park 2010b]; Zn2+ [Park 2010b]
KM in Serratia proteamaculans: 3.83 mM for D-xylulose (at pH 7.5 and 40°C, in the presence of 1 mM Mn2+) [Park 2010b]; 13.3 mM for D-Lyxose (at pH 7.5 and 40°C, in the presence of 1 mM Mn2+) [Park 2010b]; 19.4 mM for D-fructose (at pH 7.5 and 40°C, in the presence of 1 mM Mn2+) [Park 2010b]; 32.2 mM for D-mannose (at pH 7.5 and 40°C, in the presence of 1 mM Mn2+) [Park 2010b]
kcat in Serratia proteamaculans: 4297 s-1 for D-fructose (at pH 7.5 and 40°C, in the presence of 1 mM Mn2+) [Park 2010b]; 16170 s-1 for D-mannose (at pH 7.5 and 40°C, in the presence of 1 mM Mn2+) [Park 2010b]; 30810 s-1 for D-Lyxose (at pH 7.5 and 40°C, in the presence of 1 mM Mn2+) [Park 2010b]; 31620 s-1 for D-xylulose (at pH 7.5 and 40°C, in the presence of 1 mM Mn2+) [Park 2010b]
kcat/KM in Serratia proteamaculans: 222 mM-1 s-1 for D-fructose (at pH 7.5 and 40°C, in the presence of 1 mM Mn2+) [Park 2010b]; 502 mM-1 s-1 for D-mannose (at pH 7.5 and 40°C, in the presence of 1 mM Mn2+) [Park 2010b]; 2333 mM-1 s-1 for D-Lyxose (at pH 7.5 and 40°C, in the presence of 1 mM Mn2+) [Park 2010b]; 9560 mM-1 s-1 for D-xylulose (at pH 7.5 and 40°C, in the presence of 1 mM Mn2+) [Park 2010b]
Specific activity in Serratia proteamaculans: 0.02 µmol/min/mg (using L-sorbose as substrate, at pH 7.5 and 40°C, in the presence of 1 mM Mn2+) [Park 2010b]; 0.14 µmol/min/mg (using L-ribose as substrate, at pH 7.5 and 40°C, in the presence of 1 mM Mn2+) [Park 2010b]; 0.19 µmol/min/mg (using D-talose as substrate, at pH 7.5 and 40°C, in the presence of 1 mM Mn2+) [Park 2010b]; 0.28 µmol/min/mg (using D-tagatose as substrate, at pH 7.5 and 40°C, in the presence of 1 mM Mn2+) [Park 2010b]; 0.4 µmol/min/mg (using L-ribulose as substrate, at pH 7.5 and 40°C, in the presence of 1 mM Mn2+) [Park 2010b]; 1.05 µmol/min/mg (using L-gulose as substrate, at pH 7.5 and 40°C, in the presence of 1 mM Mn2+) [Park 2010b]; 1.41 µmol/min/mg (using D-fructose as substrate, at pH 7.5 and 40°C, in the presence of 1 mM Mn2+) [Park 2010b]; 5.42 µmol/min/mg (using D-mannose as substrate, at pH 7.5 and 40°C, in the presence of 1 mM Mn2+) [Park 2010b]; 10 µmol/min/mg (using D-lyxose as substrate, at pH 7.5 and 40°C, in the presence of 1 mM Mn2+) [Park 2010b]; 26.2 µmol/min/mg (using D-xylulose as substrate, at pH 7.5 and 40°C, in the presence of 1 mM Mn2+) [Park 2010b]
Subunits in Serratia proteamaculans: homodimer (2 * 27000, SDS-PAGE) [Park 2010b]; homodimer (2 * 26756, calculated from amino acid sequence) [Park 2010b]
Molecular weight in Serratia proteamaculans: 26756 Da (2 * 26756, calculated from amino acid sequence) [Park 2010b]; 27000 Da (2 * 27000, SDS-PAGE) [Park 2010b]; 54000 Da (gel filtration) [Park 2010b]
pH optimum in Serratia proteamaculans: 7.5 [Park 2010b]
Temperature optimum in Serratia proteamaculans: 40 °C [Park 2010b]
Thermal stability in Serratia proteamaculans: 30-50 °C (the enzyme shows half-lives of 84 h, 17 h, 2.6 h, 0.3 h, and 0.09 h at 30°C, 35°C, 40°C, 45°C, and 50°C, respectively) [Park 2010b]
Cloning in Serratia proteamaculans: expressed in Escherichia coli ER2566 cells [Park 2010b]
Purification in Serratia proteamaculans: His-Trap column chromatography [Park 2010b]
Natural substrates and products in Dictyoglomus turgidum: D-Lyxose -> D-Xylulose (highest specific activity, the enzyme converts 500 g D-xylulose/l to 380 g D-lyxose/l after 2 h) [Choi 2012]
Substrates and products in Dictyoglomus turgidum: D-fructose <=> D-mannose [Choi 2012]; D-Lyxose -> D-Xylulose [Choi 2012]; D-Mannose <=> D-Fructose [Choi 2012]; D-ribulose <=> D-ribose [Choi 2012]; D-tagatose <=> D-talose [Choi 2012]; D-talose <=> D-tagatose [Choi 2012]; D-xylulose <=> D-lyxose [Choi 2012]; L-allose <=> L-psicose [Choi 2012]; L-ribose <=> L-ribulose [Choi 2012]; L-ribulose <=> L-ribose [Choi 2012]
Metals and ions in Dictyoglomus turgidum: Co2+ (maximum activity (6.6fold) in the presence of 0.5 mM Co2+) [Choi 2012]; Mn2+ (stimulates activity but to a lesser extent than Co2+) [Choi 2012]
Inhibitors (-) in Dictyoglomus turgidum: Ba2+ [Choi 2012]; EDTA [Choi 2012]
KM in Dictyoglomus turgidum: 1-3 mM for D-mannose (at pH 7.5 and 75°C) [Choi 2012]; 5 mM for D-xylulose (at pH 7.5 and 75°C) [Choi 2012]; 39 mM for D-Lyxose (at pH 7.5 and 75°C) [Choi 2012]; 65 mM for L-ribulose (at pH 7.5 and 75°C) [Choi 2012]
kcat in Dictyoglomus turgidum: 1.7 s-1 for L-ribulose (at pH 7.5 and 75°C) [Choi 2012]; 2.97 s-1 for D-mannose (at pH 7.5 and 75°C) [Choi 2012]; 59.5 s-1 for D-Lyxose (at pH 7.5 and 75°C) [Choi 2012]; 69.3 s-1 for D-xylulose (at pH 7.5 and 75°C) [Choi 2012]
kcat/KM in Dictyoglomus turgidum: 0.03 mM-1 s-1 for L-ribulose (at pH 7.5 and 75°C) [Choi 2012]; 0.23 mM-1 s-1 for D-mannose (at pH 7.5 and 75°C) [Choi 2012]; 1.52 mM-1 s-1 for D-Lyxose (at pH 7.5 and 75°C) [Choi 2012]; 15.3 mM-1 s-1 for D-xylulose (at pH 7.5 and 75°C) [Choi 2012]
Specific activity in Dictyoglomus turgidum: 0.008 µmol/min/mg (after 38fold purification, using L-allose as substrate, at pH 7.5 and 75°C) [Choi 2012]; 0.022 µmol/min/mg (after 38fold purification, using D-tagatose as substrate, at pH 7.5 and 75°C) [Choi 2012]; 0.077 µmol/min/mg (after 38fold purification, using D-ribulose as substrate, at pH 7.5 and 75°C) [Choi 2012]; 0.094 µmol/min/mg (after 38fold purification, using D-fructose as substrate, at pH 7.5 and 75°C) [Choi 2012]; 0.106 µmol/min/mg (after 38fold purification, using D-talose as substrate, at pH 7.5 and 75°C) [Choi 2012]; 0.119 µmol/min/mg (after 38fold purification, using L-ribose as substrate, at pH 7.5 and 75°C) [Choi 2012]; 0.292 µmol/min/mg (after 38fold purification, using L-ribulose as substrate, at pH 7.5 and 75°C) [Choi 2012]; 0.5 µmol/min/mg (crude extract, using D-lyxose as substrate, at pH 7.5 and 75°C) [Choi 2012]; 1.668 µmol/min/mg (after 38fold purification, using D-mannose as substrate, at pH 7.5 and 75°C) [Choi 2012]; 18.8 µmol/min/mg (after 38fold purification, using D-lyxose as substrate, at pH 7.5 and 75°C) [Choi 2012]; 33.1 µmol/min/mg (after 38fold purification, using D-xylulose as substrate, at pH 7.5 and 75°C) [Choi 2012]
Subunits in Dictyoglomus turgidum: homodimer (2 * 22000, SDS-PAGE) [Choi 2012]
Molecular weight in Dictyoglomus turgidum: 22000 Da (2 * 22000, SDS-PAGE) [Choi 2012]; 44000 Da (gel filtration) [Choi 2012]
pH optimum in Dictyoglomus turgidum: 7.5 [Choi 2012]
Temperature optimum in Dictyoglomus turgidum: 75 °C [Choi 2012]
Thermal stability in Dictyoglomus turgidum: 60-85 °C (at pH 7.5 and 75°C and in the presence of 0.5 mM Co2+ the enzyme has a half-life of 108 min. After incubation at 75°C for 5 min, more than 97% of the enzyme activity remains. The half-lives of the enzyme at 60, 65, 70, 75, 80 and 85°C are 547, 247, 171, 108, 49, and 16 min, respectively) [Choi 2012]
Cloning in Dictyoglomus turgidum: expressed in Escherichia coli ER2566 cells [Choi 2012]
Purification in Dictyoglomus turgidum: metal ion affinity column chromatography [Choi 2012]
Substrates and products in Thermosediminibacter oceani: D-fructose <=> D-mannose (reaction of EC 5.3.1.7) [Yu 2016]; D-Lyxose <=> D-Xylulose (best substrate) [Yu 2016]
Metals and ions in Thermosediminibacter oceani: Co2+ (1 mM, 9.1fold activation) [Yu 2016]; Fe2+ (1 mM, 2.1fold activation) [Yu 2016]; Mn2+ (1 mM, 12.5fold activation) [Yu 2016]; Ni2+ (1 mM, 11.8fold activation) [Yu 2016]
Inhibitors (-) in Thermosediminibacter oceani: Ba2+ (1 mM, 64% residual activity) [Yu 2016]; Cu2+ (1 mM, 16% residual activity) [Yu 2016]; Zn2+ (1 mM, 13% residual activity) [Yu 2016]
KM in Thermosediminibacter oceani: 15.5 mM for D-Lyxose (pH 6.5, 65°C) [Yu 2016]; 27.3 mM for D-fructose (pH 6.5, 65°C) [Yu 2016]; 32.8 mM for D-mannose (pH 6.5, 65°C) [Yu 2016]
kcat in Thermosediminibacter oceani: 17.2 s-1 for D-fructose (pH 6.5, 65°C) [Yu 2016]; 51.8 s-1 for D-Lyxose (pH 6.5, 65°C) [Yu 2016]; 94.8 s-1 for D-mannose (pH 6.5, 65°C) [Yu 2016]
kcat/KM in Thermosediminibacter oceani: 0.63 mM-1 s-1 for D-fructose (pH 6.5, 65°C) [Yu 2016]; 2.88 mM-1 s-1 for D-mannose (pH 6.5, 65°C) [Yu 2016]; 3.35 mM-1 s-1 for D-Lyxose (pH 6.5, 65°C) [Yu 2016]
Subunits in Thermosediminibacter oceani: dimer (2 * 22000, SDS-PAGE) [Yu 2016]
Molecular weight in Thermosediminibacter oceani: 44000 Da (gel filtration) [Yu 2016]
pH optimum in Thermosediminibacter oceani: 6.5 [Yu 2016]
pH range in Thermosediminibacter oceani: 5-8 (more than 50% of maximum activity) [Yu 2016]
Temperature optimum in Thermosediminibacter oceani: 65 °C [Yu 2016]
Thermal stability in Thermosediminibacter oceani: 70 °C (half-life 5.64 h) [Yu 2016]; 80 °C (half-life 0.77 h) [Yu 2016]; 85 °C (half-life 0.2 h) [Yu 2016]
Application in Thermosediminibacter oceani: synthesis (about 60.0 g/l D-mannose is obtained from 400 g/l D-glucose in 8 h by coexpression of the D-glucose isomerase from Acidothermus cellulolyticus and D-lyxose isomerase from Thermosediminibacter oceani in Escherichia coli cells. The system exhibits maximum activity at pH 6.5 and 65°C with Co2+ supplement) [Huang 2018]; synthesis (under optimum conditions, 101.6 g/l D-mannose is produced from 400 g/l D-fructose after reaction for 9 h, giving a conversion yield of 25.4%) [Yu 2016]
Substrates and products in Cohnella laeviribosi: D-Lyxose <=> D-Xylulose [Cho 2007]; D-Mannose <=> D-Fructose (no activity with L-lyxose, Dxylose,L-xylose, D-arabinose, L-arabinose, D-ribose, L-fucose, D-glucose, D-galactose, D-erythrose, L-rhamnose, 2-deoxy-D-ribose, and ribose-5-phosphate) [Cho 2007]; L-ribose <=> L-ribulose [Cho 2007]
Metals and ions in Cohnella laeviribosi: Co2+ (activating at 1 mM, D-xylose as substrate) [Cho 2007]; Mn2+ (at 1 mM, D-xylose as substrate, requires divalent metal ions) [Cho 2007]; Ni2+ (activating at 1 mM, D-xylose as substrate) [Cho 2007]
KM in Cohnella laeviribosi: 22.4 mM for D-Lyxose [Cho 2007]; 34 mM for D-mannose [Cho 2007]; 121.7 mM for L-ribose [Cho 2007]
Specific activity in Cohnella laeviribosi: 8.4 µmol/min/mg (of the native enzyme after purification, at 70°C, with L-ribose as substrate) [Cho 2007]; 50.2 µmol/min/mg (of the recombinant enzyme after purification, at 70°C, with L-ribose as substrate) [Cho 2007]
Subunits in Cohnella laeviribosi: dimer (2 x 21000 SDS-PAGE) [Cho 2007]; x * 21000, SDS-PAGE [Patel 2017]
Molecular weight in Cohnella laeviribosi: 42000 Da (gel filtration) [Cho 2007]
pH optimum in Cohnella laeviribosi: 6.5 (wild-type and recombinant enzymes at 1 mM Mn2+) [Cho 2007]
Temperature optimum in Cohnella laeviribosi: 70 °C (wild-type and recombinant enzymes at 1 mM Mn2+) [Cho 2007]
pI in Cohnella laeviribosi: 4.2 (wild-type and recombinant enzymes) [Cho 2007]
Storage in Cohnella laeviribosi: at -20°C for several months [Cho 2007]
Cloning in Cohnella laeviribosi: overexpression in Escherichia coli [Cho 2007]; expression in Escherichia coli [Patel 2017]
Purification in Cohnella laeviribosi: of the native protein to homogeneity by DEAE-Sephacel ion-exchange chromatography, followed by RESOURCE PHE hydrophobic chromatography, of the recombinant protein [Cho 2007]
Application in Cohnella laeviribosi: synthesis (bioproduction of D-tagatose from D-galactose via L-ribose synthesis performed by two step-isomerization using L-arabinose isomerase from shigella flexneri and D-lyxose/ribose isomerase. The overall 22.3% and 25% conversion rate are observed for D-tagatose and L-ribose production from D-galactose and L-arabinose, respectively) [Patel 2017]
Substrates and products in Bacillus licheniformis: D-Lyxose <=> D-Xylulose [Patel 2011]; D-Mannose -> ? [Patel 2011]; no activity with D-glucose, D-xylose, L-arabinose, and L-rhamnose [Patel 2011]
Metals and ions in Bacillus licheniformis: Co2+ (about 40% activity in the presence of 1 mM Co2+ as compared to Mn2+) [Patel 2011]; Mg2+ (about 50% activity in the presence of 1 mM Mg2+ as compared to Mn2+) [Patel 2011]; Mn2+ (highest activity (100%) in the presence of 1.0 mM Mn2+) [Patel 2011]; not activated by Zn2+, Cu2+, and Ni2+ [Patel 2011]
KM in Bacillus licheniformis: 26 mM for D-mannose (in 50 mM Tris-HCl, 1 mM Mn2+, pH 8.0, at 40°C) [Patel 2011]; 30.4 mM for D-Lyxose (in 50 mM Tris-HCl, 1 mM Mn2+, pH 8.0, at 40°C) [Patel 2011]
kcat in Bacillus licheniformis: 43 s-1 for D-mannose (in 50 mM Tris-HCl, 1 mM Mn2+, pH 8.0, at 40°C) [Patel 2011]; 98 s-1 for D-Lyxose (in 50 mM Tris-HCl, 1 mM Mn2+, pH 8.0, at 40°C) [Patel 2011]
kcat/KM in Bacillus licheniformis: 1.6 mM-1 s-1 for D-mannose (in 50 mM Tris-HCl, 1 mM Mn2+, pH 8.0, at 40°C) [Patel 2011]; 3.2 mM-1 s-1 for D-Lyxose (in 50 mM Tris-HCl, 1 mM Mn2+, pH 8.0, at 40°C) [Patel 2011]
Specific activity in Bacillus licheniformis: 4.2 µmol/min/mg (crude extract, in 50 mM Tris-HCl, 1 mM Mn2+, pH 8.0, at 40°C) [Patel 2011]; 24 µmol/min/mg (after 10fold purification, in 50 mM Tris-HCl, 1 mM Mn2+, pH 8.0, at 40°C) [Patel 2011]
Subunits in Bacillus licheniformis: x * 19500, estimated from SDS-PAGE [Patel 2011]
Molecular weight in Bacillus licheniformis: 19500 Da (x * 19500, estimated from SDS-PAGE) [Patel 2011]
pH optimum in Bacillus licheniformis: 7.5-8 [Patel 2011]
Temperature range in Bacillus licheniformis: 40-65 °C (the enzyme activity increases as the temperature increases, showing higher activity at 40°C to 45°C, and is completely lost at temperatures greater than 65°C) [Patel 2011]
Thermal stability in Bacillus licheniformis: 30-50 °C (the enzyme shows half-lives of 140 h, 62 h, 30 h, 18 h, and 7 h at 30°C, 35°C, 40°C, 45°C, and 50°C, respectively) [Patel 2011]
Cloning in Bacillus licheniformis: expressed in Escherichia coli BL21(DE3) cells [Patel 2011]
Purification in Bacillus licheniformis: Ni-NTA agarose bead column chromatography and ultrafiltration [Patel 2011]
Substrates and products in Klebsiella aerogenes: D-Lyxose -> D-Xylulose [Anderson 1965, Anderson 1966]; D-Mannose -> D-Fructose [Anderson 1965, Anderson 1966]
Metals and ions in Klebsiella aerogenes: Ca2+ (metal ion required, Ca2+ activates slightly) [Anderson 1965, Anderson 1966]; Co2+ (metal ion required, Co2+ activates slightly) [Anderson 1965, Anderson 1966]; Fe2+ (metal ion required, Fe2+ activates) [Anderson 1965, Anderson 1966]; Fe3+ (metal ion required, Fe3+ activates) [Anderson 1965, Anderson 1966]; Mn2+ (metal ion required, Mn2+ activates most effectively. Km: 0.0004 mM) [Anderson 1965, Anderson 1966]
Inhibitors (-) in Klebsiella aerogenes: EDTA [Anderson 1965]; PCMB [Anderson 1965, Anderson 1966]
KM in Klebsiella aerogenes: 3.6 mM for D-Lyxose [Anderson 1965, Anderson 1966]; 10 mM for mannose [Anderson 1965, Anderson 1966]
Specific activity in Klebsiella aerogenes: 7.7 µmol/min/mg [Anderson 1966]
Source tissue in Klebsiella aerogenes: culture condition:D-lyxose-grown cell [Anderson 1966]
Molecular weight in Klebsiella aerogenes: 40000 Da (gel filtration, density gradient centrifugation) [Anderson 1965, Anderson 1966]
pH optimum in Klebsiella aerogenes: 7 [Anderson 1965, Anderson 1966]
pH range in Klebsiella aerogenes: 4.9-7 (pH 4.0: about 50% of maximal activity, pH 7.0: maximal activity) [Anderson 1965, Anderson 1966]
Substrates and products in Bacillus subtilis: D-Lyxose -> D-Xylulose [Marles-Wright 2011]
Subunits in Bacillus subtilis: dimer (x-ray crystallography) [Marles-Wright 2011]
Crystal structure in Bacillus subtilis: hanging drop vapor diffusion method, using 0.1 M sodium cacodylate pH 6.5, 0.2 M NaCl, 2.0 M ammonium sulfate [Marles-Wright 2011]
Cloning in Bacillus subtilis: expressed in Escherichia coli B834 (DE3) cells [Marles-Wright 2011]
Purification in Bacillus subtilis: HiTrap column chromatography, Superdex S200 gel filtration [Marles-Wright 2011]
Source tissue in Mycolicibacterium smegmatis: culture condition:D-lyxose-grown cell [Izumori 1976]; culture condition:D-mannose-grown cell [Izumori 1976]; culture condition:D-ribose-grown cell [Izumori 1976]; culture condition:dulcitol-grown cell [Izumori 1976]; culture condition:myoinositol-grown cell [Izumori 1976]
Substrates and products in Providencia stuartii KCTC 2568: D-allose <=> D-psicose [Kwon 2010]; D-ribose <=> D-ribulose [Kwon 2010]; L-lyxose <=> L-xylulose [Kwon 2010]; L-Mannose <=> L-Fructose [Kwon 2010]; the enzyme does not isomerizes D-mannose 6-phosphate, D-glucose 6-phosphate, and D-ribose 6-phosphate [Kwon 2010]
Substrates and products in Serratia proteamaculans KCTC 2936: D-Lyxose <=> D-Xylulose (highest activity) [Park 2010b]; D-Mannose <=> D-Fructose [Park 2010b]; D-talose <=> D-tagatose [Park 2010b]; L-ribose <=> L-ribulose [Park 2010b]; no activity with D-mannose 6-phosphate, D-glucose 6-phosphate, and D-ribose 6-phosphate [Park 2010b]
Natural substrates and products in Dictyoglomus turgidum DSM 6724: D-Lyxose -> D-Xylulose (highest specific activity, the enzyme converts 500 g D-xylulose/l to 380 g D-lyxose/l after 2 h) [Choi 2012]
Substrates and products in Dictyoglomus turgidum DSM 6724: D-Lyxose -> D-Xylulose [Choi 2012]; D-Mannose <=> D-Fructose [Choi 2012]; D-talose <=> D-tagatose [Choi 2012]; L-ribose <=> L-ribulose [Choi 2012]
Substrates and products in Cohnella laeviribosi RI-39: D-Lyxose <=> D-Xylulose [Cho 2007]; D-Mannose <=> D-Fructose (no activity with L-lyxose, Dxylose,L-xylose, D-arabinose, L-arabinose, D-ribose, L-fucose, D-glucose, D-galactose, D-erythrose, L-rhamnose, 2-deoxy-D-ribose, and ribose-5-phosphate) [Cho 2007]; L-ribose <=> L-ribulose [Cho 2007]
Substrates and products in Thermosediminibacter oceani DSM 16646: D-fructose <=> D-mannose (reaction of EC 5.3.1.7) [Yu 2016]; D-Lyxose <=> D-Xylulose (best substrate) [Yu 2016]
Substrates and products in Thermosediminibacter oceani DSM 1664: D-fructose <=> D-mannose (reaction of EC 5.3.1.7) [Yu 2016]; D-Lyxose <=> D-Xylulose (best substrate) [Yu 2016]
Substrates and products in Bacillus subtilis 168: D-Lyxose -> D-Xylulose [Marles-Wright 2011]

Enzyme: EC 5.3.1.15: D-lyxose ketol-isomerase.
Class: Isomerases > Intramolecular oxidoreductases > Interconverting aldoses and ketoses, and related compounds
Synonyms: Isomerase, D-lyxose, D-Lyxose isomerase, D-lyxose ketol-isomerase, CLRI, CLLI, AraA, YdaE, Toce_1877
KEGG pathways: Fructose and mannose metabolism; Pentose and glucuronate interconversions
BRENDA pathways: degradation of pentoses
MetaCyc pathways: L-lyxose degradation
Protein in Providencia stuartii: studied in [Park 2010a, Kwon 2010]
Names used in Providencia stuartii: D-Lyxose isomerase [Park 2010a, Kwon 2010]
Protein in Serratia proteamaculans: lyxi (D5MTT1) [Park 2010b]
Names used in Serratia proteamaculans: D-Lyxose isomerase [Park 2010b]
Protein in Dictyoglomus turgidum: Dtur_0707 (B8DZQ9) [Choi 2012]
Protein in Thermosediminibacter oceani: Toce_1877 (D9RZ53) [Huang 2018, Yu 2016]
Names used in Thermosediminibacter oceani: Toce_1877 [Huang 2018]
Protein in Cohnella laeviribosi: A3E7Z6 [Cho 2007, Patel 2017]
Names used in Cohnella laeviribosi: CLLI (D-lyxose isomerase from Cohnella laevoribosii) [Cho 2007]; CLRI (L-ribose isomerase from Cohnella laevoribosii) [Cho 2007]; D-Lyxose isomerase [Cho 2007]; AraA [Patel 2017]
Protein in Bacillus licheniformis: ydaE (Q65N98) [Patel 2011]
Names used in Bacillus licheniformis: D-Lyxose isomerase [Patel 2011]; YdaE [Patel 2011]
Protein in Klebsiella aerogenes: studied in [Anderson 1965, Anderson 1966]
Protein in Bacillus subtilis: ydaE (P96578) [Marles-Wright 2011]
Names used in Bacillus subtilis: D-Lyxose isomerase [Marles-Wright 2011]; YdaE [Marles-Wright 2011]
Protein in Mycolicibacterium smegmatis: studied in [Izumori 1976]
Protein in Providencia stuartii KCTC 2568: studied in [Kwon 2010]
Protein in Serratia proteamaculans KCTC 2936: lyxi (D5MTT1) [Park 2010b]
Protein in Dictyoglomus turgidum DSM 6724: Dtur_0707 (B8DZQ9) [Choi 2012]
Protein in Cohnella laeviribosi RI-39: A3E7Z6 [Cho 2007]
Protein in Thermosediminibacter oceani DSM 16646: Toce_1877 (D9RZ53) [Huang 2018]
Protein in Thermosediminibacter oceani DSM 1664: Toce_1877 (D9RZ53) [Yu 2016]
Protein in Bacillus subtilis 168: ydaE (P96578) [Marles-Wright 2011]

References:
[Anderson 1965] Anderson, R.L.; Allison, D.P. Purification and characterization of D-lyxose isomerase (1965), J. Biol. Chem., 240, 2367-2372.
[Anderson 1966] Anderson, R.L. D-Lyxose isomerase (1966), Methods Enzymol., 9, 593-596.
[Izumori 1976] Izumori, K.; Yamanaka, K.; Elbein, A.D. Pentose metabolism in Mycobacterium smegmatis: specificity of induction of pentose isomerase (1976), J. Bacteriol., 128, 587-591.
[Cho 2007] Cho, E.A.; Lee, D.W.; Cha, Y.H.; Lee, S.J.; Jung, H.C.; Pan, J.G.; Pyun, Y.R. Characterization of a novel D-lyxose isomerase from Cohnella laevoribosii RI-39 sp. nov (2007), J. Bacteriol., 189, 1655-1663.
[Patel 2011] Patel, D.; Wi, S.; Lee, S.; Lee, D.; Song, Y.; Bae, H. Substrate specificity of the Bacillus licheniformis lyxose isomerase YdaE and its application in in vitro catalysis for bioproduction of lyxose and glucose by two-step isomerization (2011), Appl. Environ. Microbiol., 77, 3343-3350.
[Park 2010a] Park, C.S.; Kwon, H.J.; Yeom, S.J.; Oh, D.K. Mannose production from fructose by free and immobilized D-lyxose isomerases from Providencia stuartii (2010), Biotechnol. Lett., 32, 1305-1309.
[Kwon 2010] Kwon, H.J.; Yeom, S.J.; Park, C.S.; Oh, D.K. Substrate specificity of a recombinant D-lyxose isomerase from Providencia stuartii for monosaccharides (2010), J. Biosci. Bioeng., 110, 26-31.
[Park 2010b] Park, C.S.; Yeom, S.J.; Lim, Y.R.; Kim, Y.S.; Oh, D.K. Substrate specificity of a recombinant D-lyxose isomerase from Serratia proteamaculans that produces D-lyxose and D-mannose (2010), Lett. Appl. Microbiol., 51, 343-350.
[Marles-Wright 2011] Marles-Wright, J.; Lewis, R. The structure of a D-lyxose isomerase from the deltaB regulon of Bacillus subtilis (2011), Proteins Struct. Funct. Bioinform., 79, 2015-2019.
[Choi 2012] Choi, J.G.; Hong, S.H.; Kim, Y.S.; Kim, K.R.; Oh, D.K. Characterization of a recombinant thermostable D-lyxose isomerase from Dictyoglomus turgidum that produces D-lyxose from D-xylulose (2012), Biotechnol. Lett., 34, 1079-1085.
[Patel 2017] Patel, M.J.; Akhani, R.C.; Patel, A.T.; Dedania, S.R.; Patel, D.H. A single and two step isomerization process for D-tagatose and L-ribose bioproduction using L-arabinose isomerase and D-lyxose isomerase (2017), Enzyme Microb. Technol., 97, 27-33 .
[Huang 2018] Huang, J.; Yu, L.; Zhang, W.; Zhang, T.; Guang, C.; Mu, W. Production of D-mannose from D-glucose by co-expression of D-glucose isomerase and D-lyxose isomerase in Escherichia coli (2018), J. Sci. Food. Agric., 98, 4895-4902 .
[Yu 2016] Yu, L.; Zhang, W.; Zhang, T.; Jiang, B.; Mu, W. Efficient biotransformation of D-fructose to D-mannose by a thermostable D-lyxose isomerase from Thermosediminibacter oceani (2016), Process Biochem., 51, 2026-2033 .